Lanosterol (cpd01188) in ModelSEED biochemistry

formula C30H50O, charge 0, mass 426.0; SMILES CC(C)=CCC[C@@H](C)[C@H]1CC[C@@]2(C)C3=C(CC[C@]12C)[C@@]1(C)CC[C@H](O)C(C)(C)[C@@H]1CC3; InChIKey CAHGCLMLTWQZNJ-BQNIITSRSA-N

Synonyms: (3beta)-lanosta-8,24-dien-3-ol; (3beta,5alpha)-4,4,14-trimethylcholesta-8,24-dien-3-ol; 4,4',14alpha-Trimethyl-5alpha-cholesta-8,24-dien-3beta-ol; 4,4',14alpha-trimethyl-5alpha-cholesta-8,24-dien-3beta-ol; 4,4,14alpha-trimethyl-5alpha-cholesta-8,24-dien-3beta-ol; Lanosterin; lanosta-8,24-dien-3beta-ol; lanosterin

KEGG C01724; MetaCyc LANOSTEROL; ChEBI 16521; BiGG lanost

Formed in:
- Squalene 2,3-oxide => Lanosterol (rxn02290, EC 5.4.99.7)
- Lanosterol [outside] <=> Lanosterol [inside] (rxn12860)
- H2O + 0.01 lanosterol ester, yeast-specific <=> H+ + 0.02 Palmitate + 0.03 ocdca + 0.01 Lanosterol + 0.015 Myristic acid + 0.655 hexadecenoate + 0.01 hexacosanoate + 0.27 octadecenoate (rxn13336)
- H2O + lanosta-8,24-dien-3beta-yl (9Z)-octadec-9-enoate => H+ + Oleate + Lanosterol (rxn42974, EC 3.1.1.13)
- H2O + lanosteryl ester <=> Lanosterol + a carboxylate (rxn50203)
- H2O + lanosteryl hexadecanoate => H+ + Palmitate + Lanosterol (rxn50206)
- S-Adenosyl-homocysteine + H+ + eburicol => S-Adenosyl-L-methionine + Lanosterol (rxn53343)
Consumed in:
- NADPH + H+ + Lanosterol => NADP + 24,25-Dihydrolanosterol (rxn02618, EC 1.3.1.72)
- NADPH + O2 + Lanosterol => NADP + Formate + 2 H+ + 14-Demethyllanosterol (rxn02619, EC 1.14.13.70, 1.3.1.70)
- 3 NADPH + 3 O2 + 2 H+ + Lanosterol => 4 H2O + 3 NADP + Formate + 4,4-Dimethyl-5alpha-cholesta-8,14,24-trien-3beta-ol (rxn03912, EC 1.14.13.70)
- 3 NADPH + 3 O2 + 2 H+ + Lanosterol <=> 4 H2O + 3 NADP + Formate + 4,4-dimethylcholesta-8,14,24-trienol (rxn09617)
- 0.005603 Ergosterol + 3.2e-05 Lanosterol + 0.000114 Fecosterol + 1.5e-05 Zymosterol + 0.000125 5,7,22,24(28)-Ergostatetraenol + 0.000373 ps_BS + 0.000697 Phosphatidylethanolamine + 0.002884 Lecithin + 0.000781 Triglyceride + 0.001531 1-Phosphatidyl-myo-inositol + 9.6e-05 Episterol + 5.6e-05 4,4-dimethylzymosterol + 0.000812 ergosterol-ester + 6.6e-05 inositol-mannose-P-inositol-P-D-ceramide + 0.000351 inositol-mannose-P-inositol-P-P-ceramide + 0.000206 acyl-acid <=> lipids (rxn12877)
- NADPH + O2 + Lanosterol <=> NADP + 4,4-dimethylcholesta-8,14,24-trienol (rxn12907)
- 0.005155 Ergosterol + 7.4e-05 Lanosterol + 6.8e-05 Fecosterol + 1.5e-05 Zymosterol + 0.000167 5,7,22,24(28)-Ergostatetraenol + 0.000302 ps_BS + 8.3e-05 Phosphatidylethanolamine + 0.00166 Lecithin + 0.003618 Triglyceride + 0.001656 1-Phosphatidyl-myo-inositol + 6.2e-05 Episterol + 4.6e-05 4,4-dimethylzymosterol + 0.004632 ergosterol-ester + 9e-06 inositol-mannose-P-inositol-P-D-ceramide + 7.5e-05 inositol-mannose-P-inositol-P-P-ceramide + 0.000723 acyl-acid <=> lipids (rxn13038)
- 0.02 Palmitoyl-CoA + 0.03 strcoa + 0.01 Lanosterol + 0.015 Myristoyl-CoA + 0.655 Hexadecenoyl-CoA + 0.01 Hexacosanoyl-CoA + 0.27 Octadecenoyl-CoA <=> CoA + 0.935 H+ + 0.01 lanosterol ester, yeast-specific (rxn13335)
- 3 NADH + 3 O2 + 2 H+ + Lanosterol <=> 4 H2O + 3 NAD + Formate + 4,4-dimethylcholesta-8,14,24-trienol (rxn13341)
- NADPH + O2 + H+ + Lanosterol => H2O + NADP + 4,4-dimethyl-14alpha-hydroxymethyl-5alpha-cholesta-8,24-dien-3beta-ol (rxn26892, EC 1.14.13.70)
- NADPH + O2 + Lanosterol => NADP + 4,4-dimethyl-14alpha-hydroxymethyl-5alpha-cholesta-8,24-dien-3beta-ol (rxn31031)
- 2 NADPH + 3 O2 + 2 Lanosterol => 2 H2O + 2 NADP + 2 Formate + 4 H+ + 2 4,4-Dimethyl-5alpha-cholesta-8,14,24-trien-3beta-ol (rxn31477)
- NADPH + O2 + Lanosterol => NADP + Formate + 4 H+ + 4,4-Dimethyl-5alpha-cholesta-8,14,24-trien-3beta-ol (rxn32090, EC 1.14.13.70)
- O2 + Lanosterol + Reduced flavin <=> H2O + H+ + Flavin + 4,4-dimethyl-14alpha-hydroxymethyl-5alpha-cholesta-8,24-dien-3beta-ol (rxn45166)
- Lanosterol + cis-octadec-9-enoyl-coa <=> CoA + lanosta-8,24-dien-3beta-yl (9Z)-octadec-9-enoate (rxn48153)
- 3 O2 + Lanosterol + 3 Reduced flavin <=> 4 H2O + Formate + 4 H+ + 4,4-Dimethyl-5alpha-cholesta-8,14,24-trien-3beta-ol + 3 Flavin (rxn48432)
- 3 O2 + Lanosterol + 3 reduced [NADPH--hemoprotein reductase] <=> 4 H2O + Formate + 4 H+ + 4,4-Dimethyl-5alpha-cholesta-8,14,24-trien-3beta-ol + 3 oxidized [NADPH--hemoprotein reductase] (rxn49673)
- Lanosterol + an acyl-CoA <=> CoA + lanosteryl ester (rxn50194)
- O2 + Lanosterol + reduced [NADPH--hemoprotein reductase] <=> H2O + H+ + 26-hydroxylanosterol + oxidized [NADPH--hemoprotein reductase] (rxn56582)
- O2 + 2 H+ + Lanosterol + 2 Reduced-ferredoxins <=> H2O + 4,4-dimethyl-14alpha-hydroxymethyl-5alpha-cholesta-8,24-dien-3beta-ol + 2 Oxidized-ferredoxins (rxn57006)
- 3 O2 + 5 H+ + Lanosterol + 6 Reduced-ferredoxins <=> 4 H2O + Formate + 4,4-Dimethyl-5alpha-cholesta-8,14,24-trien-3beta-ol + 6 Oxidized-ferredoxins (rxn58859)